ATL2 (Homo sapiens): relations recorded in Comparative Toxicogenomics Database
Pathway Commons computed the links between genes from records about chemicals. Many just mean that two genes share a chemical or a treatment in the cited papers.

ATL2 has its expression controlled by FGF2 [PMID 37664457].
ATL2 is affected by 2,2',4,4'-Tetrabromodiphenyl ether [PMID 31675489]; 2,4,6-tribromophenol [PMID 31675489]; 2,4-dibromophenyl 2,4,6-tribromophenyl ether [PMID 31675489]; Gold [PMID 25523186]; Resveratrol [PMID 23557933]; all-trans-retinoic acid [PMID 33167477]; asbestos [PMID 17297452]; atrazine [PMID 22378314, 25929836]; benzo[a]pyrene diol epoxide I [PMID 19150397, 20382639]; bisphenol A [PMID 31675489, 33376534, 34186270, 37567409]; caffeine [PMID 35688186]; carbamazepine [PMID 25979313]; copper(II) sulfate [PMID 19549813]; cyclosporin A [PMID 19770486, 25562108]; decabromodiphenyl ether [PMID 31675489]; doxorubicin [PMID 29803840]; irinotecan [PMID 18927307]; ivermectin [PMID 32959892]; methyl methanesulfonate [PMID 23649840]; perfluorooctanoic acid [PMID 26879310]; quercetin [PMID 21632981, 35688186]; temozolomide [PMID 31758290]; tunicamycin [PMID 29453283]; valproic acid [PMID 25979313, 29154799].